Possible Homo sapiens genes, matched automatically to the figure's text: CDK6, CDK4, TFAM

Caption: Loss of p16 results in aberrant mitochondrial biogenesis, characterized by increased mitochondrial mass but dysfunctional respiration which results in elevated ∆ψm and ROS. These functions are independent of the CDK4/Rb pathway and cell cycle control.
Paper: Loss of p16INK4A stimulates aberrant mitochondrial biogenesis through a CDK4/Rb-independent pathway. Ethika Tyagi, et al. Oncotarget. 2017 Aug 22;8(34):55848-55862. PMC5593528, Figure 8
Pathway figure: Loss of p16INK4A stimulates aberrant mitochondrial biogenesis through a CDK4/Rb-independent pathway
